A KEGG ortholog group

Reactions catalysed
  Hypoxanthine + NAD+ + H2O <=> Xanthine + NADH + H+ (R01768)
  Xanthine + NAD+ + H2O <=> Urate + NADH + H+ (R02103)

Pathways
  Purine metabolism (map00230)
  Metabolic pathways (map01100)
  Microbial metabolism in diverse environments (map01120)
  Nucleotide metabolism (map01232)

Modules
  Purine degradation, xanthine => urea (M00546)
  Adenine ribonucleotide degradation, AMP => Urate (M00958)
  Guanine ribonucleotide degradation, GMP => Urate (M00959)

Name of this ortholog: xanthine dehydrogenase iron-sulfur-binding subunit
KEGG ortholog K13480
Symbol: ygeU, xdhC

Genes in model organisms
  Escherichia coli K-12 MG1655: xdhC
  Bacillus subtilis subsp. subtilis 168: pucE

Cross-references
  COG: COG2080

References
  Xi H et al. Purine catabolism in Escherichia coli and function of xanthine dehydrogenase in purine salvage. J Bacteriol 182:5332-41 (2000) doi:10.1128/JB.182.19.5332-5341.2000
